heparan sulfate N-deacetylase/N-sulfotransferase NDST1
KEGG ortholog K02576
Symbol: NDST1
EC: 3.5.1.-, 2.8.2.8

Reactions catalysed
- Poly[(1->4)-beta-D-glucuronosyl-(1->4)-N-acetyl-alpha-D-glucosaminyl] + H2O <=> Heparosan D-glucuronate + Acetate (R13046)
- 3'-Phosphoadenylyl sulfate + Heparosan D-glucuronate <=> Adenosine 3',5'-bisphosphate + Heparosan-N-sulfate D-glucuronate (R13047)

Pathways
- Glycosaminoglycan biosynthesis - heparan sulfate / heparin (map00534)
- Metabolic pathways (map01100)

Modules
- Glycosaminoglycan biosynthesis, heparan sulfate backbone (M00059)

Diseases
- Autosomal recessive intellectual developmental disorder (H00768)

Functional classification
- KEGG Orthology (KO) > Brite Hierarchies > Protein families: metabolism > Glycosyltransferases
- Enzymes > 2. Transferases > 2.8  Transferring sulfur-containing groups > 2.8.2  Sulfotransferases > 2.8.2.8  [heparan sulfate]-glucosamine N-sulfotransferase
- Glycosyltransferases > Unclassified > Sulfotransferases

Genes in model organisms
- Homo sapiens (human): NDST1
- Mus musculus (house mouse): Ndst1
- Caenorhabditis elegans (nematode): hst-1
- Rattus norvegicus (rat): Ndst1
- Danio rerio (zebrafish): ndst1a, ndst1b

Cross-references
- GO: 0102140 0015016

References
- Aikawa J et al. Multiple isozymes of heparan sulfate/heparin GlcNAc N-deacetylase/GlcN N-sulfotransferase. Structure and activity of the fourth member, NDST4. J Biol Chem 276:5876-82 (2001) doi:10.1074/jbc.M009606200
- Pikas DS et al. Overexpression of different isoforms of glucosaminyl N-deacetylase/N-sulfotransferase results in distinct heparan sulfate N-sulfation patterns. Biochemistry 39:4552-8 (2000) doi:10.1021/bi992524l
